# The Outer Membrane Receptor (OMR) Family (TC 1.B.14)

Transporter Classification Database family. Class 1: Channels/Pores; subclass 1.B: β-Barrel Porins. Superfamily: Outer Membrane Pore-forming Protein I (OMPP-I) Superfamily.

The OMR family includes a large number of sequenced Gram-negative bacterial outer membrane proteins which form transmembrane pores and transport relatively large molecules from the external milieu to the periplasm in an energized process. Although represented in cyanobacteria, no OMR member has been identified in a Gram-positive bacterium, an archaeon or a eukaryote. Energization of transport across the outer membrane requires a heterotrimeric complex of proteins, the TonB-ExbB-ExbD complex, or in some cases, the TolA-TolQ-TolR complex (TC #10.6). Energization requires the proton motive force (pmf) across the cytoplasmic membrane. In the absence of a pmf or one of the three energy coupling proteins of the complex, the receptor binds its substrate, but transport does not occur. Substrates transported by OMR family members include iron-siderophore complexes, vitamin B12, Cu2+, colicins (group B colicins are transported via TonB-dependent receptors while group A colicins are transported via TolA-dependent receptors), and the DNA of various phage. OMR proteins are also essential for the utilization of iron from eukaryotic proteins such as transferrin, hemoglobin and hemin. The vitamin B12, and iron-siderophore receptors feed into ABC-type permeases (TC #3.A.1.13 and 3.A.1.14) for transport across the cytoplasmic membrane. Alteration (e.g., small internal deletions) of some OMR members can convert them into diffusion channels. Normally, they probably form ligand-specific and energy-gated pores through the outer membranes of Gram-negative bacteria. However, the fact that minor genetic changes result in the generation of diffusion channels suggests that these proteins form large porin-like β-barrel structures.

The three-dimensional structure of one OMR family member, FhuA (TC #1.B.14.1.4), has been elucidated in two conformations, one with and one without bound ferrichrome-iron, both at about 2.6 Å resolution (see Ferguson and Deisenhofer (2004) for a review summarizing function/structure relationships). FhuA is a β-barrel composed of 22 antiparallel β-strands. In contrast to the trimeric arrangement seen in many porins, FhuA is monomeric. Located within the β-barrel is a domain called the 'cork' which consists of a four-stranded β-sheet and four short α-helices. The cork closes the channel, but without the cork, there is no activity (Braun et al., 2003). The barrel and cork can be synthesized as separate polypeptide chains, and activity is still observed. The β-barrel is made first, and the cork is inserted later, extracytoplasmically (Braun et al., 2003). A single lipopolysaccharide is tightly associated with the transmembrane region of FhuA. Upon binding of ferrichrome-iron in an aromatic pocket near the cell surface, conformational changes are transduced to the periplasmic face of FhuA, signaling ligand-loading. Based on these findings, a structural model for TonB-dependent, FhuA-mediated siderophore-iron transport across the outer membrane of E. coli has been proposed. Substrate binding induces long-range structural changes that involve gating (Braun and Braun, 2002). Moreover, a ternary complex of FhuA, TonB and FhuD (the periplasmic ABC-type binding receptor) has been demonstrated (Carter et al., 2006). FhuD accepts ferrichrome from FhuA and passes it on to its ABC transporter. Some of these transporters are involved in siderophore-mediated signaling cascades that sense signals at the cell surface and control transcription of genes encoding proteins for siderophore transport and biosynthesis (Braun and Braun, 2002).

Three structures of the Serratia marcescens receptor, HasR (1.B.14.5.1) in complex with its hemophore HasA, have been solved (Krieg et al., 2009). The transfer of heme over a distance of 9 Å from its high-affinity site in HasA into a site of lower affinity in HasR is coupled with the exergonic formation of the 2 protein complex. Upon docking to the receptor, 1 of the 2 axial heme coordinations of the hemophore is initially broken, but the position and orientation of the heme is preserved. Subsequently, steric displacement of heme by a receptor residue ruptures the other axial coordination, leading to heme transfer into the receptor (Krieg et al., 2009).

OprC of Pseudomonas aeruginosa and NosA of P. stutzeri are two large outer membrane receptors that exhibit copper-binding (Kd = 2.6 µM), channel-forming, and Cu2+ transporting characteristics. Liposome swelling assays with the purified protein and planar bilayer ion conductance measurements suggested that OprC forms small channels after the precursor form (723 aas) is processed to the mature form (668 aas). NosA of P. stutzeri is 65% identical to OprC, and it conveys Cu2+ to intracellular acceptors. OprC synthesis is repressed by exogenous Cu2+ and derepressed by anaerobiosis in the presence of nitrate, results consistent with the conclusion that both it and NosA are involved in copper utilization.

Both one- and two-component TonB-dependent transport systems are known. Most OMRs are single-component systems and are analogous to the well-characterized siderophore receptors (TC #1.B.14.1.1-1.B.14.1.4 below). Two component systems consist of a TonB-dependent receptor homologous to those of the one component systems as well as an accessory lipoprotein. The HpuAB pair (TC #1.B.14.2.3) is one example of such a system, while the TbpAB (TC #1.B.14.2.12) and the LbpAB (TC #1.B.14.2.4) systems are two other examples. The LbpB and TbpB lipoproteins are homologous, but the smaller HpuA lipoprotein is not demonstrably homologous to either LbpB or TbpB.

The HasR receptors of Serratia marcescens and Pseudomonas aeruginosa use an extracellular processed haemophore, HasA, that captures free or haemoglobin-bound haem and shuttles it to HasR in preparation for transport across the outer membrane by a TonB-dependent mechanism. HasA is a monomeric protein that binds haem with very high affinity (Kd lower than 10-8 M) and binds HasR both in the heme-free and heme-loaded forms with a Kd of about 10-10 M. It is exported via an ABC-type export system. The iron-regulated iron-siderophore yersiniabactin receptors are also the pesticin receptors of Yersinia species which provide the entry route of the bacteriocin, pesticin.

Wolff et al. (2007) reported the 3-D NMR structure of apoHasA (TC# 1.A.14.5.1) and the backbone dynamics of both loaded and unloaded hemophore. While the overall structure of HasA is very similar in the apo and holo forms, the hemophore presents a transition from an open to a closed form upon ligand binding, through a large movement of up to 30 Å, of loop L1 bearing H32. Comparison of loaded and unloaded HasA dynamics on different time scales revealed striking flexibility changes in the binding pocket. These features provide the dual function of heme binding and release to the HasR receptor (Wolff et al., 2007).

The structure of the BtuB outer membrane receptor (OMR; 1.B.14.3.1) and the FhuA OMR (1.B.14.1.2) complexed with the C-terminal domain of TonB (2.C.1.1.1), the energy transmitter to the OMR from the ExbBD energizer, shows TonB binding to the TonB box in the OMRs. TonB binding causes the TonB box to form a β-strand, forming a β-sheet with TonB's own β-strand. This is consistent with a mechanical 'pulling' mechanism of transport (Shultis et al., 2006). The conserved TonB arginine 166 is oriented to form multiple contacts with the FhuA 'cork', the globublar domain enclosed by the β-barrel (Pawelek et al., 2006).

Transport results from energy-driven movement of the TonB protein, which either pulls the plug out of the barrel or causes it to rearrange within the barrel. Udho et al. (2009) discovered that if the cis solution contains 4 M urea, then, with the periplasmic side of the channel facing that solution, macroscopic conductances and single channel events can be observed with FhuA, Cir, and BtuB. Channels generated by 4 M urea exposure were not a consequence of general protein denaturation as their ligand-binding properties were preserved. Thus, with FhuA, addition of ferrichrome (its siderophore) to the trans, extracellular-facing side reversibly inhibited 4 M urea-induced channel opening while blocking the channel (Shultis et al., 2006). With Cir, addition of colicin Ia (the microbial toxin that targets Cir) to the trans, extracellular-facing side, prevented 4 M urea-induced channel opening. Maybe 4 M urea reversibly unfolds the plugs, thereby opening an ion-conducting pathway through these channels. This might mimic the in vivo action of TonB on these plugs (Udho et al., 2009).

TonB-dependent transporters bind and transport ferric chelates, vitamin B12, nickel complexes, and carbohydrates. The transport process requires energy in the form of the pmf and the TonB-ExbB-ExbD complex to transduce this energy to the outer membrane. The siderophore substrates range in complexity from simple small molecules such as citrate to large proteins such as serum transferrin and hemoglobin. Expression can be regulated by metal-dependent regulators, σ/anti-σ factors, small RNAs, and a riboswitch (Noinaj et al., 2010). Noinaj et al. (2010) summarized the regulation, structure and function of these systems.

The generalized transport reaction for proteins of the OMR family is:

Substrate (out) Substrate (periplasm)